Fastkd2 (MGI:MGI:1922869)
GO-CAM causal activity model. Organism: Mus musculus.

Other statements:
- Fastkd2 (located in mitochondrion) [PMID 18614015]